# SCF-Das1 ubiquitin ligase complex
Organism: Saccharomyces cerevisiae S288C
Complex Portal accession: CPX-3244
Assembly: Heteropentamer

SCF-Das1 is a member of the SCF (Skp1-Cullin-F-box) E3 ubiquitin ligase family, in which the F-box protein, Das1, forms the substrate recognition subunit. The complex is required for the degradation of MIG2 and Gal80, thereby involved in regulation of galactose metabolism. The complex may form a homodimer.

Gene Ontology: SCF ubiquitin ligase complex (GO:0019005); ubiquitin-dependent protein catabolic process (GO:0006511); ubiquitin protein ligase activity (GO:0061630); regulation of transcription by galactose (GO:0000409)

Components:
CDC34 (Ubiquitin-conjugating enzyme E2-34 kDa, UniProt P14682), 1 copy
DAS1 (F-box protein DAS1, UniProt P47005), 1 copy
SKP1 (Suppressor of kinetochore protein 1, UniProt P52286), 1 copy
HRT1 (RING-box protein HRT1, UniProt Q08273), 1 copy
CDC53 (Cell division control protein 53, UniProt Q12018), 1 copy

EC: 6.3.2.19
Evidence: biological system reconstruction evidence based on inference from background scientific knowledge used in manual assertion (ECO:0005547)
References: PMID 15571813, PMID 15688063, PMID 14747994, PMID 21323640